Type: synthetic organic, approved drug

Targets:
5-HT1A receptor [HTR1A] (agonist, partial agonist; pKi 8.5; human; PMID 12388666)
5-HT1B receptor [HTR1B] (agonist, partial agonist; pKi 6.6; human; PMID 12388666)
5-HT1D receptor [HTR1D] (agonist, partial agonist; pKi 7.8; human; PMID 12388666)
5-HT2A receptor [HTR2A] (agonist, partial agonist; pKi 8.3; human; PMID 12388666)
5-HT2B receptor [HTR2B] (antagonist; pKi 8.2; human; PMID 12388666)
5-HT2C receptor [HTR2C] (antagonist; pKi 7.3; human; PMID 12388666)
α1A-adrenoceptor [ADRA1A] (antagonist; pKi 8.5; human; PMID 12388666)
α2A-adrenoceptor [ADRA2A] (antagonist; pKi 9.5; human; PMID 12388666)
α2B-adrenoceptor [ADRA2B] (antagonist; pKi 9.4; human; PMID 12388666)
α2C-adrenoceptor [ADRA2C] (antagonist; pKi 9.1; human; PMID 12388666)
D2 receptor [DRD2] (agonist, partial agonist; pKi 9.1; human; PMID 12388666)
D2 receptor [DRD2] (antagonist; pKi 8.9; human; PMID 12388666)
D3 receptor [DRD3] (agonist, partial agonist; pKi 9.0; human; PMID 12388666)
D4 receptor [DRD4] (antagonist; pKi 8.1; human; PMID 12388666)

Ligand: terguride